dicarboxylate (cpd28483) in ModelSEED biochemistry

Synonyms: a dicarboxylic acid

MetaCyc dicarboxylate

Formed in:
- H2O + DICARBOXYLIC-ACID-MONOAMIDES <=> NH3 + dicarboxylate (rxn20492, EC 3.5.1.3)
- H2O + NAD + OMEGA-ALDEHYDE-FATTY-ACID <=> NADH + dicarboxylate (rxn23950)
- dicarboxylate [inside] <=> dicarboxylate [outside] (rxn58866)